A lipid-related gene of Macaca mulatta (LIPID MAPS Proteome Database).

The entry described above is OSBPL2, oxysterol binding protein-like 2 (Macaca mulatta).